MNXR153040: L-aspartate:tRNA(Asp) ligase (AMP-forming)

Reaction: diphosphate (MNXM11) + AMP (MNXM728294) + L-Aspartyl-tRNA(Asp) (MNXM730166) = L-aspartate (MNXM1364497) + ATP (MNXM3) + tRNAasp (MNXM90752)
Not balanced or not checked.
Compounds:
- diphosphate (MNXM11; chebi:33019), HO7P2, charge -3, SMILES [H]OP(=O)([O-])OP(=O)([O-])[O-]
- AMP (MNXM728294; chebi:456215), C10H12N5O7P, charge -2, SMILES NC1=NC=NC2=C1N=CN2[C@@H]1O[C@H](COP(=O)([O-])[O-])[C@@H](O)[C@H]1O
- L-Aspartyl-tRNA(Asp) (MNXM730166; keggC:C02984), C19H30NO19P2*3, charge 0, SMILES [*][C@@H]1O[C@H](COP(=O)(O)O[C@H]2[C@@H](O)[C@H]([*])O[C@@H]2COP(=O)(O)O[C@H]2[C@@H](O)[C@H]([*])O[C@@H]2CO)[C@@H](OC(=O)[C@@H](N)CC(=O)O)[C@H]1O
- L-aspartate (MNXM1364497; chebi:29991), C4H6NO4, charge -1, SMILES [NH3+][C@@H](CC(=O)[O-])C(=O)[O-]
- ATP (MNXM3; chebi:30616), C10H12N5O13P3, charge -4, SMILES NC1=NC=NC2=C1N=CN2[C@@H]1O[C@H](COP(=O)([O-])OP(=O)([O-])OP(=O)([O-])[O-])[C@@H](O)[C@H]1O
- tRNAasp (MNXM90752; metacycM:ASP-tRNAs), C28H34N11O21P3*, charge -3, SMILES [*]OP(=O)([O-])OC[C@H]1O[C@@H](N2C=CC(N)=NC2=O)[C@H](O)[C@@H]1OP(=O)([O-])OC[C@H]1O[C@@H](N2C=CC(N)=NC2=O)[C@H](O)[C@@H]1OP(=O)([O-])OC[C@H]1O[C@@H](N2C=NC3=C(N)N=CN=C32)[C@H](O)[C@@H]1O
EC numbers: 6.1.1.12 (aspartate--tRNA ligase); 6.1.1.23 (aspartate--tRNA(Asn) ligase)

The same reaction in each source database:
- KEGG R05577 (L-aspartate:tRNA(Asp) ligase (AMP-forming)): tRNA(Asp) + L-Aspartate + ATP <=> L-Aspartyl-tRNA(Asp) + Diphosphate + AMP
